Organism: Pseudomonas syringae pv. tomato (strain ATCC BAA-871 / DC3000)

Sub-pathway: 1-deoxy-D-xylulose 5-phosphate from D-glyceraldehyde 3-phosphate and pyruvate
Step 1 of 1: 1-deoxy-D-xylulose-5-phosphate synthase, gene dxs (PSPTO_0698), UniProt Q889Q1, EC 2.2.1.7
  D-glyceraldehyde 3-phosphate + pyruvate + H(+) = 1-deoxy-D-xylulose 5-phosphate + CO2 [RHEA:12605]
  Cofactors: Mg(2+), thiamine diphosphate
  Function: Catalyzes the acyloin condensation reaction between C atoms 2 and 3 of pyruvate and glyceraldehyde 3-phosphate to yield 1-deoxy-D-xylulose-5-phosphate (DXP).
  Evidence for the pathway: by sequence model

Pathway: 1-deoxy-D-xylulose 5-phosphate biosynthesis (metabolic intermediate biosynthesis) in Pseudomonas syringae pv. tomato (strain ATCC BAA-871 / DC3000).
